FPGS (Homo sapiens): relations recorded in Recon X
The pairs below are inferred automatically from reactions and complexes. Any citations are for those, not for the pair itself.

FPGS catalyses a step that follows the step catalysed by ABAT [PMID 1409616, 7721088, 7851425, 8662720, 10407778, 10777604 and 2 more]; ACO1 [PMID 8087205, 10777604]; ACO2 [PMID 8087205, 10777604]; ACSS1 [PMID 1286669, 2211729, 10777604]; ACSS2 [PMID 1286669, 2211729, 10777604]; ALDH1L1 [PMID 2733692, 10777604]; ALDH4A1 [PMID 454616, 1409616, 2088925, 3944130, 8621661, 8662720 and 4 more]; ASNS [PMID 1409616, 2564390, 2886907, 8662720, 10777604]; ATIC [PMID 1409616, 8567683, 8662720, 9378707, 10777604, 11096114 and 3 more]; BCAT1 [PMID 1409616, 6933702, 8662720, 9165094, 10777604, 16141215]; BCAT2 [PMID 1409616, 6933702, 8662720, 9165094, 10777604, 11170829 and 2 more]; CAD [PMID 19472, 1409616, 4684686, 8619816, 8662720, 10777604]; CTPS2 [PMID 1409616, 8662720, 10777604, 10899599, 16179339, 16820675]; DHFR [PMID 6504041, 10777604]; FTCD [PMID 1409616, 7901203, 8662720, 10773664, 10777604, 12815595]; GFPT1 [PMID 1409616, 1460020, 8662720, 10198162, 10777604, 11842094 and 1 more]; GFPT2 [PMID 1409616, 1460020, 8662720, 10198162, 10777604, 11842094 and 1 more]; GLUD2 [PMID 429360, 1409616, 3368458, 8662720, 10777604, 11903050 and 2 more]; GMPS [PMID 1409616, 7706277, 8089153, 8662720, 10777604, 23816837]; GOT1 [PMID 1409616, 2225456, 2241899, 3346220, 6930651, 7113743 and 6 more]; GOT2 [PMID 754189, 1409616, 1973834, 3346220, 6930651, 8662720 and 8 more]; GPT [PMID 1931970, 8662720, 10777604, 11863375]; GPT2 [PMID 1409616, 8662720, 10777604, 11863375, 19360321]; HACD1 [PMID 8602861, 8661012, 10395894, 10721716, 10777604, 15489334]; HACD2 [PMID 8602861, 8661012, 10395894, 10721716, 10777604, 15489334].
FPGS catalyses a step that follows the step catalysed by HIBCH [PMID 1968061, 10777604]; KYAT1 [PMID 8662720, 8908429, 10559215, 10756023, 10777604, 13357462 and 2 more]; MTHFD1 [PMID 2786332, 10777604, 12937168]; MTHFD1L [PMID 10777604, 12937168]; MTHFD2 [PMID 10777604, 12937168]; MTHFD2L [PMID 2786332, 10777604]; MTR [PMID 1409616, 8662720, 8968736, 8968737, 9013615, 10777604]; NADSYN1 [PMID 1409616, 8662720, 10777604, 12547821]; NME1 [PMID 1968061, 3511062, 10777604]; NME1-NME2 [PMID 1968061, 3511062, 10777604]; NME2 [PMID 1968061, 3511062, 10777604]; NME3 [PMID 1968061, 3511062, 10777604]; NME4 [PMID 1968061, 3511062, 10777604]; NME5 [PMID 1968061, 3511062, 10777604]; NME6 [PMID 1968061, 3511062, 10777604]; NME7 [PMID 1968061, 3511062, 10777604]; OAT [PMID 9514741, 10777604]; OPLAH [PMID 1409616, 8662720, 9516961, 9751079, 10777604, 21651516]; PKLR [PMID 1968061, 3511062, 10777604]; PKM [PMID 1968061, 3511062, 10777604]; PPAT [PMID 762062, 1409616, 4348202, 4726295, 8106516, 8380692 and 4 more]; RRM1 [PMID 1631094, 6882460, 10777604, 15153070]; RRM2 [PMID 1631094, 6882460, 10777604, 15153070]; RRM2B [PMID 1631094, 6882460, 10777604, 15153070]; SHMT1 [PMID 8505317, 8611185, 9038835, 10777604].
FPGS catalyses a step that follows the step catalysed by SHMT2 [PMID 1409616, 8505317, 8611185, 8662720, 9038835, 10777604 and 1 more]; SLC19A1 [PMID 1409616, 7852378, 8662720, 10347183, 10777604, 11375437 and 4 more]; SLC1A1 [PMID 1409616, 7914198, 8662720, 10777604, 11242046, 14530974 and 2 more]; SLC1A2 [PMID 1409616, 7521911, 8662720, 10777604, 11242046, 14530974 and 3 more]; SLC1A4 [PMID 10777604, 11824937, 14502423]; SLC1A6 [PMID 1409616, 8662720, 10777604, 11242046, 14530974, 16116111 and 1 more]; SLC1A7 [PMID 1409616, 8662720, 10777604, 11242046, 14530974, 16116111 and 1 more]; SLC25A12 [PMID 1409616, 8662720, 10369257, 10642534, 10777604, 11566871 and 6 more]; SLC25A13 [PMID 1409616, 8662720, 10369257, 10642534, 10777604, 11566871 and 6 more]; SLC25A18 [PMID 1409616, 8662720, 10777604, 11897791, 14598172, 15592994 and 1 more]; SLC25A20 [PMID 10777604, 10823827]; SLC25A22 [PMID 1409616, 8662720, 10777604, 11897791, 14598172, 15592994 and 1 more]; TAT [PMID 1409616, 1973834, 6128088, 7999802, 8662720, 10777604 and 3 more]; TYMS [PMID 2243092, 10777604, 14967037].
FPGS controls consumption of (6S)-5,6,7,8-tetrahydrofolate(2-) [PMID 1409616, 8662720, 10777604]; 10-formyltetrahydrofolate(2-) [PMID 10777604]; L-glutamate(1-) [PMID 1409616, 8662720, 10777604]; dihydrofolate(2-) [PMID 10777604].